Left side:
- 1-octadecanoyl-2-(9Z,12Z,15Z-octadecatrienoyl)-sn-glycero-3-phosphocholine [1-stearoyl-2-(α-linolenoyl)-sn-glycero-3-phosphocholine]: CHEBI:78022; formula C44H82NO8P, charge 0; SMILES CC/C=C\C/C=C\C/C=C\CCCCCCCC(=O)O[C@H](COC(=O)CCCCCCCCCCCCCCCCC)COP(=O)([O-])OCC[N+](C)(C)C
- glycerol: CHEBI:17754; formula C3H8O3, charge 0; SMILES OCC(O)CO
Right side:
- 1-(9Z,12Z,15Z-octadecatrienoyl)-glycerol [1-α-linolenoylglycerol]: CHEBI:75610; formula C21H36O4, charge 0; SMILES CC/C=C\C/C=C\C/C=C\CCCCCCCC(=O)OCC(O)CO
- 1-octadecanoyl-sn-glycero-3-phosphocholine [1-stearoyl-sn-glycero-3-phosphocholine]: CHEBI:73858; formula C26H54NO7P, charge 0; SMILES CCCCCCCCCCCCCCCCCC(=O)OC[C@@H](O)COP(=O)([O-])OCC[N+](C)(C)C
Reaction SMILES (left to right): CC/C=C\C/C=C\C/C=C\CCCCCCCC(=O)O[C@H](COC(=O)CCCCCCCCCCCCCCCCC)COP(=O)([O-])OCC[N+](C)(C)C.OCC(O)CO>>CC/C=C\C/C=C\C/C=C\CCCCCCCC(=O)OCC(O)CO.CCCCCCCCCCCCCCCCCC(=O)OC[C@@H](O)COP(=O)([O-])OCC[N+](C)(C)C
Status: approved, chemically balanced.

Enzymes curated in Swiss-Prot (7 proteins, 7 organisms):
- Homo sapiens (Human): PLA2G4A, Cytosolic phospholipase A2 (P47712; physiological direction left-to-right; experimental; PMID:7794891)
- Bos taurus (Bovine): PLA2G4A, Cytosolic phospholipase A2 (A4IFJ5; physiological direction left-to-right; by similarity)
- Equus caballus (Horse): PLA2G4A, Cytosolic phospholipase A2 (O77793; physiological direction left-to-right; by similarity)
- Mus musculus (Mouse): Pla2g4a, Cytosolic phospholipase A2 (P47713; physiological direction left-to-right; by similarity)
- Oryctolagus cuniculus (Rabbit): PLA2G4A, Cytosolic phospholipase A2 (Q9TT38; physiological direction left-to-right; by similarity)
- Pongo abelii (Sumatran orangutan) (Pongo pygmaeus abelii): PLA2G4A, Cytosolic phospholipase A2 (Q5R8A5; physiological direction left-to-right; by similarity)
- Rattus norvegicus (Rat): Pla2g4a, Cytosolic phospholipase A2 (P50393; physiological direction left-to-right; by similarity)

Literature: PMID:7794891

These participants make up RHEA:41087: 1-octadecanoyl-2-(9Z,12Z,15Z-octadecatrienoyl)-sn-glycero-3-phosphocholine + glycerol = 1-(9Z,12Z,15Z-octadecatrienoyl)-glycerol + 1-octadecanoyl-sn-glycero-3-phosphocholine
Specific form of: glycerol + a 1,2-diacyl-sn-glycero-3-phosphocholine = a 1-acylglycerol + a 1-acyl-sn-glycero-3-phosphocholine (RHEA:44428)
